Organism: Mus musculus

Ligands in cell-cell communication lists:
- B2m (Beta-2-microglobulin): listed by Cain 2020, LIANA mouse consensus, OmniPath ligrecextra, Skelly 2018; PMID 32196115
- A7VMS6: listed by OmniPath ligrecextra; PMID 31848223, 32196115
- Avp (Vasopressin-neurophysin 2-copeptin): listed by NicheNet v1; predicted
- Egf (Pro-epidermal growth factor): listed by NicheNet v1; predicted
- H2-D1 (H-2 class I histocompatibility antigen, D-B alpha chain): listed by OmniPath ligrecextra; PMID 31848223, 32196115
- H2-K1 (H-2 class I histocompatibility antigen, K-B alpha chain): listed by LIANA mouse consensus
- H2-Q10 (H-2 class I histocompatibility antigen, Q10 alpha chain): listed by OmniPath ligrecextra; PMID 31848223, 32196115
- H2-Q7 (H-2 class I histocompatibility antigen, Q7 alpha chain): listed by OmniPath ligrecextra; PMID 31848223, 32196115
- Wnt5a (Protein Wnt-5a): listed by NicheNet v1; predicted

Receptor: Cd3d
Protein name: T-cell surface glycoprotein CD3 delta chain